Acetaminophen (part 6 of 20)
Mus musculus, Comparative Toxicogenomics Database, MeSH D000082

- [CTH gene mutant form results in increased susceptibility to Acetaminophen] which results in decreased expression of PPA1 protein (PMID 25499718)
- [CTH gene mutant form results in increased susceptibility to Acetaminophen] which results in decreased expression of PRDX6 protein (PMID 25499718)
- [CTH gene mutant form results in increased susceptibility to Acetaminophen] which results in decreased expression of RASL12 protein (PMID 25499718)
- [CTH gene mutant form results in increased susceptibility to Acetaminophen] which results in decreased expression of RGN protein (PMID 25499718)
- [CTH gene mutant form results in increased susceptibility to Acetaminophen] which results in decreased expression of SOD1 protein (PMID 25499718)
- [CTH gene mutant form results in increased susceptibility to Acetaminophen] which results in decreased expression of SORD protein (PMID 25499718)
- [CTH gene mutant form results in increased susceptibility to Acetaminophen] which results in increased expression of ENO1 protein (PMID 25499718)
- [CTH gene mutant form results in increased susceptibility to Acetaminophen] which results in increased expression of FGB protein (PMID 25499718)
- [CTH gene mutant form results in increased susceptibility to Acetaminophen] which results in increased expression of GPT protein (PMID 25499718)
- [CTH gene mutant form results in increased susceptibility to Acetaminophen] which results in increased expression of GSN protein (PMID 25499718)
- [CTH gene mutant form results in increased susceptibility to Acetaminophen] which results in increased expression of HMGCS2 protein (PMID 25499718)
- [CTH gene mutant form results in increased susceptibility to Acetaminophen] which results in increased expression of HSPA9 protein (PMID 25499718)
- [CTH gene mutant form results in increased susceptibility to Acetaminophen] which results in increased expression of PCX protein (PMID 25499718)
- [CTH gene mutant form results in increased susceptibility to Acetaminophen] which results in increased expression of PRDX1 protein (PMID 25499718)
- [CTH gene mutant form results in increased susceptibility to Acetaminophen] which results in increased expression of SDHA protein (PMID 25499718)
- [CTH gene mutant form results in increased susceptibility to Acetaminophen] which results in increased expression of TRF protein (PMID 25499718)
- PANX1 gene mutant form inhibits the reaction [Acetaminophen results in decreased expression of CTH mRNA] (PMID 29246445)
- Acetaminophen affects the phosphorylation of and affects the localization of CTNNB1 protein (PMID 34668565)
- Acetaminophen results in increased expression of and results in increased activity of CTNNB1 protein (PMID 19679878)
- coenzyme Q10 inhibits the reaction [Acetaminophen affects the phosphorylation of and affects the localization of CTNNB1 protein] (PMID 34668565)
- CTNNB1 mutant form results in increased susceptibility to Acetaminophen (PMID 19679878)
- YAP1 gene mutant form promotes the reaction [Acetaminophen results in increased activity of CTNNB1 protein] (PMID 34546377)
- [Clofibrate co-treated with Acetaminophen] affects the expression of CTSC mRNA (PMID 17585979)
- PPARA affects the reaction [[Clofibrate co-treated with Acetaminophen] affects the expression of CTSC mRNA] (PMID 17585979)
- [Clofibrate co-treated with Acetaminophen] affects the expression of CTSE mRNA (PMID 17585979)
- PPARA affects the reaction [[Clofibrate co-treated with Acetaminophen] affects the expression of CTSE mRNA] (PMID 17585979)
- [Clofibrate co-treated with Acetaminophen] affects the expression of CTSH mRNA (PMID 17585979)
- PPARA affects the reaction [[Clofibrate co-treated with Acetaminophen] affects the expression of CTSH mRNA] (PMID 17585979)
- [Clofibrate co-treated with Acetaminophen] affects the expression of CTSL mRNA (PMID 17585979)
- PPARA affects the reaction [[Clofibrate co-treated with Acetaminophen] affects the expression of CTSL mRNA] (PMID 17585979)
- [Clofibrate co-treated with Acetaminophen] affects the expression of CTSS mRNA (PMID 17585979)
- PPARA affects the reaction [[Clofibrate co-treated with Acetaminophen] affects the expression of CTSS mRNA] (PMID 17585979)
- [Clofibrate co-treated with Acetaminophen] affects the expression of CUTA mRNA (PMID 17585979)
- PPARA affects the reaction [[Clofibrate co-treated with Acetaminophen] affects the expression of CUTA mRNA] (PMID 17585979)
- [MST1R protein mutant form co-treated with Acetaminophen] results in increased expression of CX3CL1 mRNA (PMID 22575169)
- [MST1R protein mutant form co-treated with Acetaminophen] results in increased expression of CX3CR1 mRNA (PMID 22575169)
- 2-(1,3-dimethyl-2,6-dioxo-1,2,3,6-tetrahydro-7H-purin-7-yl)-N-(4-isopropylphenyl)acetamide inhibits the reaction [Acetaminophen results in increased secretion of CXCL1 protein] (PMID 20720158)
- [Acetaminophen co-treated with Ozone] results in increased expression of CXCL1 mRNA (PMID 20123758)
- amlexanox inhibits the reaction [Acetaminophen results in increased expression of CXCL1 mRNA] (PMID 31697998)
- Chlorogenic Acid inhibits the reaction [Acetaminophen results in increased expression of CXCL1 mRNA] (PMID 26079055)
- Chlorogenic Acid inhibits the reaction [Acetaminophen results in increased secretion of CXCL1 protein] (PMID 26079055)
- Endotoxins promotes the reaction [Acetaminophen results in increased expression of CXCL1 mRNA] (PMID 20500806)
- Endotoxins promotes the reaction [Acetaminophen results in increased expression of CXCL1 protein] (PMID 20500806)
- FAS protein affects the reaction [Acetaminophen results in increased expression of CXCL1 mRNA] (PMID 23628456)
- IFNG protein promotes the reaction [Acetaminophen results in increased expression of CXCL1 mRNA] (PMID 12153990)
- KLRB1C protein promotes the reaction [Acetaminophen results in increased expression of CXCL1 mRNA] (PMID 15578514)
- nuciferine inhibits the reaction [Acetaminophen results in increased expression of CXCL1 mRNA] (PMID 37107324)
- [Ozone co-treated with Acetaminophen] results in increased expression of CXCL1 protein (PMID 20123758)
- PANX1 gene mutant form promotes the reaction [Acetaminophen results in increased expression of CXCL1 mRNA] (PMID 29246445)
- PTGES2 protein promotes the reaction [Acetaminophen results in increased expression of CXCL1 mRNA] (PMID 31444509)
- Rosiglitazone inhibits the reaction [Acetaminophen results in increased expression of CXCL1 mRNA] (PMID 27866976)
- sappanone A inhibits the reaction [Acetaminophen results in increased expression of CXCL1 mRNA] (PMID 36126895)
- [Acetaminophen results in increased expression of CXCL10 protein] which results in increased expression of CXCR2 protein (PMID 11739529)
- IFNG protein promotes the reaction [Acetaminophen results in increased expression of CXCL10 mRNA] (PMID 12153990)
- KLRB1C protein promotes the reaction [Acetaminophen results in increased expression of CXCL10 mRNA] (PMID 15578514)
- SB 225002 inhibits the reaction [Acetaminophen results in increased expression of CXCL14 protein] (PMID 34724096)
- S100A9 protein promotes the reaction [Acetaminophen results in increased expression of CXCL15 mRNA] (PMID 12051698)
- 3-(4-hydroxyphenyl)-4,5-dihydro-5-isoxazoleacetic acid methyl ester inhibits the reaction [Acetaminophen results in increased secretion of CXCL2 protein] (PMID 33370591)
- [Acetaminophen co-treated with Ozone] results in increased expression of CXCL2 mRNA (PMID 20123758)
- amlexanox inhibits the reaction [Acetaminophen results in increased expression of CXCL2 mRNA] (PMID 31697998)
- IFNG protein promotes the reaction [Acetaminophen results in increased expression of CXCL2 mRNA] (PMID 12153990)
- LGALS3 protein affects the reaction [Acetaminophen results in increased expression of CXCL2 mRNA] (PMID 22461450)
- MST1R protein affects the reaction [Acetaminophen results in increased expression of CXCL2 mRNA] (PMID 22575169)
- nuciferine inhibits the reaction [Acetaminophen results in increased expression of CXCL2 mRNA] (PMID 37107324)
- PTGES2 protein promotes the reaction [Acetaminophen results in increased expression of CXCL2 mRNA] (PMID 31444509)
- sappanone A inhibits the reaction [Acetaminophen results in increased expression of CXCL2 mRNA] (PMID 36126895)
- TNFRSF1A protein promotes the reaction [Acetaminophen results in increased expression of CXCL2 mRNA] (PMID 14557383)
- TNFRSF1A protein promotes the reaction [Acetaminophen results in increased expression of CXCL2 protein] (PMID 14557383)
- MAP3K5 protein affects the reaction [Acetaminophen results in increased expression of CXCL5 mRNA] (PMID 18700144)
- Biflavonoids inhibits the reaction [Acetaminophen results in increased secretion of CXCL8 protein] (PMID 27161652)
- IFNG protein promotes the reaction [Acetaminophen results in increased expression of CXCL9 mRNA] (PMID 12153990)
- KLRB1C protein promotes the reaction [Acetaminophen results in increased expression of CXCL9 mRNA] (PMID 15578514)
- PANX1 gene mutant form inhibits the reaction [Acetaminophen results in decreased expression of CXCL9 mRNA] (PMID 29246445)
- Clodronic Acid inhibits the reaction [Acetaminophen results in increased expression of CXCR2 protein] (PMID 34724096)
- CXCR2 protein affects the reaction [Acetaminophen results in increased expression of HMOX1 mRNA] (PMID 16552707)
- CXCR2 protein affects the reaction [Acetaminophen results in increased expression of NOS2 mRNA] (PMID 16552707)
- CXCR2 protein affects the susceptibility to Acetaminophen (PMID 16552707)
- IL10 protein inhibits the reaction [Clodronic Acid inhibits the reaction [Acetaminophen results in increased expression of CXCR2 protein]] (PMID 34724096)
- PTGES2 protein affects the reaction [Acetaminophen results in increased expression of CXCR2 mRNA] (PMID 31444509)
- [Clofibrate co-treated with Acetaminophen] affects the expression of CYB5B mRNA (PMID 17585979)
- PPARA affects the reaction [[Clofibrate co-treated with Acetaminophen] affects the expression of CYB5B mRNA] (PMID 17585979)
- manumycin inhibits the reaction [Acetaminophen results in increased expression of CYBB mRNA] (PMID 19739265)
- Methionine inhibits the reaction [Acetaminophen results in increased expression of CYBB mRNA] (PMID 19739265)
- Rosiglitazone inhibits the reaction [Acetaminophen results in increased expression of CYBB protein] (PMID 27866976)
- S-Adenosylmethionine inhibits the reaction [Acetaminophen affects the localization of CYCS protein] (PMID 22683606)
- [Clofibrate co-treated with Acetaminophen] affects the expression of CYP17A1 mRNA (PMID 17585979)
- PPARA affects the reaction [[Clofibrate co-treated with Acetaminophen] affects the expression of CYP17A1 mRNA] (PMID 17585979)
- CYP1A1 protein results in increased susceptibility to Acetaminophen (PMID 11323178)
- [Clofibrate co-treated with Acetaminophen] affects the expression of CYP1A2 mRNA (PMID 17585979)
- CYP1A2 protein affects the metabolism of and results in decreased abundance of Acetaminophen (PMID 19679878)
- CYP1A2 protein results in increased abundance of Acetaminophen (PMID 10445756)
- CYP1A2 protein results in increased metabolism of Acetaminophen (PMID 10977129, 19002106)
- CYP1A2 protein results in increased metabolism of and affects the susceptibility to Acetaminophen (PMID 11376689)
- [CYP1A2 protein results in increased metabolism of Phenacetin] which results in increased chemical synthesis of Acetaminophen (PMID 30503582)
- CYP1A2 protein results in increased susceptibility to Acetaminophen (PMID 16141365, 16557553, 19679878)
- IL1A protein inhibits the reaction [Acetaminophen results in increased expression of CYP1A2 protein] (PMID 19002106)
- [IL33 protein affects the susceptibility to Acetaminophen] which affects the expression of CYP1A2 mRNA (PMID 33887374)
- NR1I2 protein affects the reaction [Acetaminophen results in increased expression of CYP1A2 mRNA] (PMID 16141365)
- PPARA affects the reaction [[Clofibrate co-treated with Acetaminophen] affects the expression of CYP1A2 mRNA] (PMID 17585979)
- PPARA protein affects the reaction [Acetaminophen results in increased expression of CYP1A2 mRNA] (PMID 12958197)
- RXRA protein promotes the reaction [Acetaminophen results in increased expression of CYP1A2 mRNA] (PMID 14978233)
- SLC13A1 protein affects the reaction [Acetaminophen results in increased expression of CYP1A2 mRNA] (PMID 16729303)
- YAP1 gene mutant form promotes the reaction [Acetaminophen results in increased expression of CYP1A2 mRNA] (PMID 34546377)
- PANX1 gene mutant form inhibits the reaction [Acetaminophen results in decreased expression of CYP27A1 mRNA] (PMID 29246445)
- SLC10A1 protein promotes the reaction [Acetaminophen results in decreased expression of CYP27A1 mRNA] (PMID 39947258)
- CYP2A5 results in increased susceptibility to Acetaminophen (PMID 21252290)
- [Clofibrate co-treated with Acetaminophen] affects the expression of CYP2B9 mRNA (PMID 17585979)
- PPARA affects the reaction [[Clofibrate co-treated with Acetaminophen] affects the expression of CYP2B9 mRNA] (PMID 17585979)
- PANX1 gene mutant form inhibits the reaction [Acetaminophen results in decreased expression of CYP2C23 mRNA] (PMID 29246445)
- [Clofibrate co-treated with Acetaminophen] affects the expression of CYP2C37 mRNA (PMID 17585979)
- PPARA affects the reaction [[Clofibrate co-treated with Acetaminophen] affects the expression of CYP2C37 mRNA] (PMID 17585979)
- [Clofibrate co-treated with Acetaminophen] affects the expression of CYP2C39 mRNA (PMID 17585979)
- PPARA affects the reaction [[Clofibrate co-treated with Acetaminophen] affects the expression of CYP2C39 mRNA] (PMID 17585979)
- [Clofibrate co-treated with Acetaminophen] affects the expression of CYP2C40 mRNA (PMID 17585979)
- PPARA affects the reaction [[Clofibrate co-treated with Acetaminophen] affects the expression of CYP2C40 mRNA] (PMID 17585979)
- PANX1 gene mutant form inhibits the reaction [Acetaminophen results in decreased expression of CYP2C54 mRNA] (PMID 29246445)
- PANX1 gene mutant form promotes the reaction [Acetaminophen results in decreased expression of CYP2C69 mRNA] (PMID 29246445)
- [Clofibrate co-treated with Acetaminophen] affects the expression of CYP2C70 mRNA (PMID 17585979)
- PPARA affects the reaction [[Clofibrate co-treated with Acetaminophen] affects the expression of CYP2C70 mRNA] (PMID 17585979)
- [Clofibrate co-treated with Acetaminophen] affects the expression of CYP2D11 mRNA (PMID 17585979)
- PPARA affects the reaction [[Clofibrate co-treated with Acetaminophen] affects the expression of CYP2D11 mRNA] (PMID 17585979)
- [(4-(((2-(3-fluoro-4-(trifluoromethyl)phenyl)-4-methyl-1,3-thiazol-5-yl)methyl)sulfanyl)-2-methylphenoxy)acetic acid co-treated with Acetaminophen] results in increased expression of CYP2E1 protein (PMID 39617257)
- [Acetaminophen results in increased activity of CYP2E1 protein] inhibits the reaction [PPARA protein results in increased oxidation of Fatty Acids] (PMID 19256530)
- Acetaminophen results in increased expression of and results in decreased activity of CYP2E1 protein (PMID 30423402)
- Acetaminophen results in increased expression of and results in increased activity of CYP2E1 protein (PMID 22939915)
- Acetylcysteine inhibits the reaction [Acetaminophen results in increased expression of CYP2E1 mRNA] (PMID 30423402)
- Acetylcysteine inhibits the reaction [Acetaminophen results in increased expression of CYP2E1 protein] (PMID 30423402)
- Carnosine inhibits the reaction [Acetaminophen results in increased activity of CYP2E1 protein] (PMID 19799668)
- [Clofibrate co-treated with Acetaminophen] affects the expression of CYP2E1 mRNA (PMID 17585979)
- Curcumin inhibits the reaction [Acetaminophen results in increased expression of CYP2E1 mRNA] (PMID 30423402)
- Curcumin inhibits the reaction [Acetaminophen results in increased expression of CYP2E1 protein] (PMID 30423402)
- Curcumin metabolite inhibits the reaction [Acetaminophen results in increased expression of CYP2E1 mRNA] (PMID 30423402)
- Curcumin metabolite inhibits the reaction [Acetaminophen results in increased expression of CYP2E1 protein] (PMID 30423402)
- Curcumin metabolite promotes the reaction [Acetaminophen results in decreased activity of CYP2E1 protein] (PMID 30423402)
- CYP2E1 protein affects the metabolism of and results in decreased abundance of Acetaminophen (PMID 19679878)
- CYP2E1 protein affects the reaction [Acetaminophen results in increased abundance of acylcarnitine] (PMID 19256530)
- CYP2E1 protein affects the reaction [Acetaminophen results in increased activity of PPARA protein] (PMID 19256530)
- CYP2E1 protein affects the susceptibility to Acetaminophen (PMID 19256530)
- CYP2E1 protein results in increased metabolism of Acetaminophen (PMID 19002106)
- CYP2E1 protein results in increased metabolism of and affects the susceptibility to Acetaminophen (PMID 11376689)
- CYP2E1 protein results in increased metabolism of and results in increased activity of Acetaminophen (PMID 25319358)
- CYP2E1 protein results in increased susceptibility to Acetaminophen (PMID 11323178, 16557553, 19679878)
- dioscin inhibits the reaction [Acetaminophen results in increased expression of and results in increased activity of CYP2E1 protein] (PMID 22939915)
- Genistein inhibits the reaction [Acetaminophen results in increased activity of CYP2E1 protein] (PMID 23333575)
- hyperoside inhibits the reaction [Acetaminophen results in decreased activity of CYP2E1 protein] (PMID 26772156)
- IL1A protein inhibits the reaction [Acetaminophen results in increased expression of CYP2E1 protein] (PMID 19002106)
- [IL33 protein affects the susceptibility to Acetaminophen] which affects the expression of CYP2E1 mRNA (PMID 33887374)
- Irbesartan inhibits the reaction [Acetaminophen results in increased expression of CYP2E1 protein] (PMID 31967706)
- KITL protein inhibits the reaction [Acetaminophen results in increased expression of CYP2E1 mRNA] (PMID 12594235)
- PPARA affects the reaction [[Clofibrate co-treated with Acetaminophen] affects the expression of CYP2E1 mRNA] (PMID 17585979)
- PPARA protein affects the reaction [Acetaminophen results in increased expression of CYP2E1 mRNA] (PMID 12958197)
- RWJ 800088 inhibits the reaction [Acetaminophen results in decreased expression of CYP2E1 protein] (PMID 38551724)
- S-Adenosylmethionine inhibits the reaction [Acetaminophen results in decreased expression of CYP2E1 protein] (PMID 22683606)
- Saint John's wort extract inhibits the reaction [Acetaminophen results in decreased expression of CYP2E1 protein] (PMID 36073954)
- schizandrol B inhibits the reaction [CYP2E1 protein results in increased metabolism of and results in increased activity of Acetaminophen] (PMID 25319358)
- SLC10A1 protein promotes the reaction [Acetaminophen results in decreased expression of CYP2E1 mRNA] (PMID 39947258)
- SLC13A1 protein affects the reaction [Acetaminophen results in increased expression of CYP2E1 mRNA] (PMID 16729303)
- Taurine inhibits the reaction [Acetaminophen results in increased activity of CYP2E1 protein] (PMID 20166895)
- Taurine inhibits the reaction [Acetaminophen results in increased expression of CYP2E1 protein] (PMID 20067817)
- tetrahydrocurcumin inhibits the reaction [Acetaminophen results in increased expression of CYP2E1 mRNA] (PMID 30423402)
- tetrahydrocurcumin inhibits the reaction [Acetaminophen results in increased expression of CYP2E1 protein] (PMID 30423402)
- [Clofibrate co-treated with Acetaminophen] affects the expression of CYP2F2 mRNA (PMID 17585979)
- PANX1 gene mutant form inhibits the reaction [Acetaminophen results in decreased expression of CYP2F2 mRNA] (PMID 29246445)
- PPARA affects the reaction [[Clofibrate co-treated with Acetaminophen] affects the expression of CYP2F2 mRNA] (PMID 17585979)
- PANX1 gene mutant form inhibits the reaction [Acetaminophen results in decreased expression of CYP2J5 mRNA] (PMID 29246445)
- CYP3A11 protein results in increased metabolism of Acetaminophen (PMID 19002106)
- CYP3A11 protein results in increased metabolism of and results in increased activity of Acetaminophen (PMID 25319358)
- IL1A protein inhibits the reaction [Acetaminophen results in increased expression of CYP3A11 protein] (PMID 19002106)
- RXRA protein promotes the reaction [Acetaminophen results in increased expression of CYP3A11 mRNA] (PMID 14978233)
- Saint John's wort extract inhibits the reaction [Acetaminophen results in decreased expression of CYP3A11 protein] (PMID 36073954)
- schizandrol B inhibits the reaction [CYP3A11 protein results in increased metabolism of and results in increased activity of Acetaminophen] (PMID 25319358)
- SLC13A1 protein affects the reaction [Acetaminophen results in increased expression of CYP3A11 mRNA] (PMID 16729303)
- [Clofibrate co-treated with Acetaminophen] affects the expression of CYP3A13 mRNA (PMID 17585979)
- PPARA affects the reaction [[Clofibrate co-treated with Acetaminophen] affects the expression of CYP3A13 mRNA] (PMID 17585979)
- [Clofibrate co-treated with Acetaminophen] affects the expression of CYP3A25 mRNA (PMID 17585979)
- PANX1 gene mutant form inhibits the reaction [Acetaminophen results in decreased expression of CYP3A25 mRNA] (PMID 29246445)
- PPARA affects the reaction [[Clofibrate co-treated with Acetaminophen] affects the expression of CYP3A25 mRNA] (PMID 17585979)
- PANX1 gene mutant form inhibits the reaction [Acetaminophen results in decreased expression of CYP3A57 mRNA] (PMID 29246445)
- PANX1 gene mutant form inhibits the reaction [Acetaminophen results in decreased expression of CYP3A59 mRNA] (PMID 29246445)
- [Clofibrate co-treated with Acetaminophen] affects the expression of CYP4A10 mRNA (PMID 17585979)
- PPARA affects the reaction [[Clofibrate co-treated with Acetaminophen] affects the expression of CYP4A10 mRNA] (PMID 17585979)
- PANX1 gene mutant form inhibits the reaction [Acetaminophen results in decreased expression of CYP4A12A mRNA] (PMID 29246445)
- [Clofibrate co-treated with Acetaminophen] affects the expression of CYP4A12B mRNA (PMID 17585979)
- PANX1 gene mutant form inhibits the reaction [Acetaminophen results in decreased expression of CYP4A12B mRNA] (PMID 29246445)
- PPARA affects the reaction [[Clofibrate co-treated with Acetaminophen] affects the expression of CYP4A12B mRNA] (PMID 17585979)
- [Clofibrate co-treated with Acetaminophen] affects the expression of CYP4A14 mRNA (PMID 17585979)
- PPARA affects the reaction [[Clofibrate co-treated with Acetaminophen] affects the expression of CYP4A14 mRNA] (PMID 17585979)
- PPARA protein affects the reaction [Acetaminophen results in increased expression of CYP4A14 mRNA] (PMID 12958197)
- [Clofibrate co-treated with Acetaminophen] affects the expression of CYP4A31 mRNA (PMID 17585979)
- PANX1 gene mutant form inhibits the reaction [Acetaminophen results in decreased expression of CYP4A31 mRNA] (PMID 29246445)
- PPARA affects the reaction [[Clofibrate co-treated with Acetaminophen] affects the expression of CYP4A31 mRNA] (PMID 17585979)
- PANX1 gene mutant form inhibits the reaction [Acetaminophen results in decreased expression of CYP4A32 mRNA] (PMID 29246445)
- PANX1 gene mutant form inhibits the reaction [Acetaminophen results in decreased expression of CYP4F14 mRNA] (PMID 29246445)
- PANX1 gene mutant form inhibits the reaction [Acetaminophen results in decreased expression of CYP4F17 mRNA] (PMID 29246445)
- PANX1 gene mutant form inhibits the reaction [Acetaminophen results in increased expression of CYP51 mRNA] (PMID 29246445)
- magnolin inhibits the reaction [Acetaminophen results in decreased expression of CYP7A1 mRNA] (PMID 39952301)
- SLC10A1 protein promotes the reaction [Acetaminophen results in decreased expression of CYP7A1 mRNA] (PMID 39947258)
- PANX1 gene mutant form inhibits the reaction [Acetaminophen results in decreased expression of CYP7B1 mRNA] (PMID 29246445)
- YAP1 gene mutant form promotes the reaction [Acetaminophen results in increased expression of CYP7B1 mRNA] (PMID 34546377)
- [Clofibrate co-treated with Acetaminophen] affects the expression of CYP8B1 mRNA (PMID 17585979)
- PANX1 gene mutant form inhibits the reaction [Acetaminophen results in decreased expression of CYP8B1 mRNA] (PMID 29246445)
- PPARA affects the reaction [[Clofibrate co-treated with Acetaminophen] affects the expression of CYP8B1 mRNA] (PMID 17585979)
- SLC10A1 protein promotes the reaction [Acetaminophen results in decreased expression of CYP8B1 mRNA] (PMID 39947258)
- [Clofibrate co-treated with Acetaminophen] affects the expression of CYTH3 mRNA (PMID 17585979)
- PPARA affects the reaction [[Clofibrate co-treated with Acetaminophen] affects the expression of CYTH3 mRNA] (PMID 17585979)
- [Clofibrate co-treated with Acetaminophen] affects the expression of CYTIP mRNA (PMID 17585979)
- PPARA affects the reaction [[Clofibrate co-treated with Acetaminophen] affects the expression of CYTIP mRNA] (PMID 17585979)
- [Clofibrate co-treated with Acetaminophen] affects the expression of DAO mRNA (PMID 17585979)
- PPARA affects the reaction [[Clofibrate co-treated with Acetaminophen] affects the expression of DAO mRNA] (PMID 17585979)
- [Clofibrate co-treated with Acetaminophen] affects the expression of DAP mRNA (PMID 17585979)
- PPARA affects the reaction [[Clofibrate co-treated with Acetaminophen] affects the expression of DAP mRNA] (PMID 17585979)
- [Clofibrate co-treated with Acetaminophen] affects the expression of DBI mRNA (PMID 17585979)
- PPARA affects the reaction [[Clofibrate co-treated with Acetaminophen] affects the expression of DBI mRNA] (PMID 17585979)
- [Clofibrate co-treated with Acetaminophen] affects the expression of DBT mRNA (PMID 17585979)
- PPARA affects the reaction [[Clofibrate co-treated with Acetaminophen] affects the expression of DBT mRNA] (PMID 17585979)
- [Clofibrate co-treated with Acetaminophen] affects the expression of DCLRE1A mRNA (PMID 17585979)
- PPARA affects the reaction [[Clofibrate co-treated with Acetaminophen] affects the expression of DCLRE1A mRNA] (PMID 17585979)
- [Clofibrate co-treated with Acetaminophen] affects the expression of DCTPP1 mRNA (PMID 17585979)
- PPARA affects the reaction [[Clofibrate co-treated with Acetaminophen] affects the expression of DCTPP1 mRNA] (PMID 17585979)
- PANX1 gene mutant form inhibits the reaction [Acetaminophen results in decreased expression of DCXR mRNA] (PMID 29246445)
- [Clofibrate co-treated with Acetaminophen] affects the expression of DDA1 mRNA (PMID 17585979)
- PPARA affects the reaction [[Clofibrate co-treated with Acetaminophen] affects the expression of DDA1 mRNA] (PMID 17585979)
- [Clofibrate co-treated with Acetaminophen] affects the expression of DDHD2 mRNA (PMID 17585979)
- PPARA affects the reaction [[Clofibrate co-treated with Acetaminophen] affects the expression of DDHD2 mRNA] (PMID 17585979)
- (4-(((2-(3-fluoro-4-(trifluoromethyl)phenyl)-4-methyl-1,3-thiazol-5-yl)methyl)sulfanyl)-2-methylphenoxy)acetic acid inhibits the reaction [Acetaminophen results in increased expression of DDIT3 protein] (PMID 39617257)
- acetyl-aspartyl-glutamyl-valyl-aspartal inhibits the reaction [Acetaminophen results in increased expression of DDIT3 protein] (PMID 38042273)
- [Clofibrate co-treated with Acetaminophen] affects the expression of DDIT3 mRNA (PMID 17585979)
- Fomepizole inhibits the reaction [Acetaminophen results in increased expression of DDIT3 protein] (PMID 38042273)
- Guanabenz inhibits the reaction [Acetaminophen results in increased expression of DDIT3 protein] (PMID 31524377)
- [MLKL gene mutant form results in increased susceptibility to Acetaminophen] which results in increased expression of DDIT3 protein (PMID 39985503)
- O(2)-vinyl-1-(pyrrolidin-1-yl)diazen-1-ium-1,2-diolate inhibits the reaction [Acetaminophen results in increased expression of DDIT3 mRNA] (PMID 12540782)
- PPARA affects the reaction [[Clofibrate co-treated with Acetaminophen] affects the expression of DDIT3 mRNA] (PMID 17585979)
- saikosaponin D inhibits the reaction [Acetaminophen results in increased expression of DDIT3 mRNA] (PMID 25265579)
- YAP1 gene mutant form promotes the reaction [Acetaminophen results in increased expression of DDIT3 mRNA] (PMID 34546377)
- [Clofibrate co-treated with Acetaminophen] affects the expression of DDIT4 mRNA (PMID 17585979)
- PPARA affects the reaction [[Clofibrate co-treated with Acetaminophen] affects the expression of DDIT4 mRNA] (PMID 17585979)
- PANX1 gene mutant form inhibits the reaction [Acetaminophen results in increased expression of DDOST mRNA] (PMID 29246445)
- [Clofibrate co-treated with Acetaminophen] affects the expression of DDT mRNA (PMID 17585979)
- PPARA affects the reaction [[Clofibrate co-treated with Acetaminophen] affects the expression of DDT mRNA] (PMID 17585979)
- [Clofibrate co-treated with Acetaminophen] affects the expression of DDX3X mRNA (PMID 17585979)
- PPARA affects the reaction [[Clofibrate co-treated with Acetaminophen] affects the expression of DDX3X mRNA] (PMID 17585979)
- [Clofibrate co-treated with Acetaminophen] affects the expression of DDX52 mRNA (PMID 17585979)
- PPARA affects the reaction [[Clofibrate co-treated with Acetaminophen] affects the expression of DDX52 mRNA] (PMID 17585979)
- [Clofibrate co-treated with Acetaminophen] affects the expression of DECR1 mRNA (PMID 17585979)
- PPARA affects the reaction [[Clofibrate co-treated with Acetaminophen] affects the expression of DECR1 mRNA] (PMID 17585979)
- PANX1 gene mutant form inhibits the reaction [Acetaminophen results in decreased expression of DECR2 mRNA] (PMID 29246445)
- [Clofibrate co-treated with Acetaminophen] affects the expression of DEFA5 mRNA (PMID 17585979)
- PPARA affects the reaction [[Clofibrate co-treated with Acetaminophen] affects the expression of DEFA5 mRNA] (PMID 17585979)
